L-arginine biosynthesis in Streptococcus pneumoniae (strain Hungary19A-6)

Class: Amino-acid biosynthesis

Sub-pathway: carbamoyl phosphate from bicarbonate
Step 1 of 1: Carbamoyl phosphate synthase large chain, gene carB (SPH_1391), UniProt B1IC65, EC 6.3.4.16, 6.3.5.5
  hydrogencarbonate + L-glutamine + 2 ATP + H2O = carbamoyl phosphate + L-glutamate + 2 ADP + phosphate + 2 H(+) [RHEA:18633]
  hydrogencarbonate + NH4(+) + 2 ATP = carbamoyl phosphate + 2 ADP + phosphate + 2 H(+) [RHEA:18029]
  Cofactors: Mg(2+), Mn(2+)
  Function: Large subunit of the glutamine-dependent carbamoyl phosphate synthetase (CPSase). CPSase catalyzes the formation of carbamoyl phosphate from the ammonia moiety of glutamine, carbonate, and phosphate donated by ATP, constituting the first step of 2 biosynthetic pathways, one leading to arginine and/or urea and the other to pyrimidine nucleotides. The large subunit (synthetase) binds the substrates ammonia (free or transferred from glutamine from the small subunit), hydrogencarbonate and ATP and carries out an ATP-coupled ligase reaction, activating hydrogencarbonate by forming carboxy phosphate which reacts with ammonia to form carbamoyl phosphate.
  Evidence for the pathway: by sequence model

Sub-pathway: L-arginine from L-ornithine and carbamoyl phosphate
Step 2 of 3: Argininosuccinate synthase, gene argG (SPH_0215), UniProt B1I814, EC 6.3.4.5
  L-citrulline + L-aspartate + ATP = 2-(N(omega)-L-arginino)succinate + AMP + diphosphate + H(+) [RHEA:10932]
  Location: Cytoplasm
  Evidence for the pathway: by sequence model
Step 3 of 3: Argininosuccinate lyase, gene argH (SPH_0216), UniProt B1I815, EC 4.3.2.1
  2-(N(omega)-L-arginino)succinate = fumarate + L-arginine [RHEA:24020]
  Location: Cytoplasm
  Evidence for the pathway: by sequence model
